Automatic matches of the figure's words to Homo sapiens gene names (unchecked): RAF1, MAPK3, MAPK1, AKT1, AKT2, AKT3, NFKBIA, CHUK, FOS, FOSB, JUN, JUNB, JUND, RELA, SYT1, GORASP1, WNK1, CD40, ARHGEF7, ASCC1, H3P40, ANKRD2

Caption: Schematic representation of anisotropic regulation of Ankrd2 in the diaphragm muscle. Potential mechanism of activation of two distinct signaling pathways and their involvement in the transcription of Ankrd2 gene. Longitudinal stretch of the diaphragm up-regulates Ankrd2 gene expression via the activation of Akt-dependent NF-κB signaling pathway. Despite activation of Raf-1-dependent AP-1 signaling pathway via the activation of Erk1/2 by either form of stretch, only the transverse stretch-activated Raf-1-dependent AP-1 pathway regulates Ankrd2 gene expression by GTP-Ras, which is activated only by transverse stretch.
Paper: Anisotropic regulation of Ankrd2 gene expression in skeletal muscle by mechanical stretch. Junaith S. Mohamed, et al. FASEB J. 2010 Sep;24(9):3330-3340. PMC2923360, F8
Pathway figure: Anisotropic regulation of Ankrd2 in the diaphragm muscle
